MNXR148996: tetrahydrocorticosterone:NADP+ oxidoreductase (B-specific)

Reaction: H(+) (MNXM1) + 5beta-dihydrocorticosterone (MNXM3432) + NADPH (MNXM738702) = NADP(+) (MNXM5) + Tetrahydrocorticosterone (MNXM734405)
Mass and charge balanced.
EC numbers: 1.1.1.209 (3(or 17)alpha-hydroxysteroid dehydrogenase); 1.1.1.50 (3alpha-hydroxysteroid 3-dehydrogenase (Si-specific))

The same reaction in each source database:
- KEGG R04838 (tetrahydrocorticosterone:NADP+ oxidoreductase (B-specific)): Tetrahydrocorticosterone + NADP+ <=> 11beta,21-Dihydroxy-5beta-pregnane-3,20-dione + NADPH + H+
- SABIO-RK 4483: NADP+ + Tetrahydrocorticosterone = H+ + NADPH + 11beta,21-Dihydroxy-5beta-pregnane-3,20-dione
- ModelSEED rxn03308 (Tetrahydrocorticosterone:NADP+ oxidoreductase (B-specific); R04838): NADP + Tetrahydrocorticosterone = NADPH + H+ + 5beta-Pregnane-11beta,21-diol-3,20-dione
